OptFlux repository model iAC560: *Pantothenate and CoA biosynthesis
Organism: Leishmania major strain Friedlin
5 reactions and 3 genes.

reaction | equation | compartment | EC | gene rule | PMID
dephospho-CoA kinase | ATP + Dephospho CoA → ADP + Coenzyme A + H | cytosol | 2.7.1.24 | LmjF22.1530 | -
pantothenate kinase | ATP + R Pantothenate → D 4 Phosphopantothenate + ADP + H | cytosol | 2.7.1.33 | LmjF28.0140 | -
ATP:pantothenate 4'-phosphotransferase | ATP + N Pantothenoylcysteine → N R 4 Phosphopantothenoyl L cysteine + ADP + H | cytosol | 2.7.1.33 | LmjF28.0140 | -
phosphopantothenoylcysteine decarboxylase | N R 4 Phosphopantothenoyl L cysteine + H → CO2 + Pantetheine 4 phosphate | cytosol | 4.1.1.36 | LmjF30.1540 | -
pantetheine kinase | ATP + Pantetheine → ADP + H + Pantetheine 4 phosphate | cytosol | 2.7.1.33 | LmjF28.0140 | -

Genes: LmjF22.1530, LmjF28.0140, LmjF30.1540